Organism: Homo sapiens

Receptors in cell-cell communication lists:
- NRP1 (Neuropilin-1): listed by ConnectomeDB2025; inferred from the human pair; PMID 15695515

Ligand: FGFBP1
Protein name: Fibroblast growth factor-binding protein 1